Type: protein
Organism: Homo sapiens

Targets:
- [this protein] is a component of GABA-A (a4-b2-d) receptor (complex). PMID 18790874
- [this protein] is a component of GABA-A (a4-b3-d) receptor (complex). PMID 18790874
- [this protein] is a component of GABA-A (a6-b2-d) receptor (complex). PMID 18790874
- [this protein] is a component of GABA-A (a6-b3-d) receptor (complex). PMID 18790874

Regulator: GABRD
Identifier: O14764
Protein name: Gamma-aminobutyric acid receptor subunit delta